# Ezetimibe (JAN/USP/INN)
KEGG drug D01966
Also called: Zetia (TN)

## Properties
Formula: C24H21F2NO3
Exact mass: 409.1490
Mol weight: 409.42

## Efficacy
Antihyperlipidemic, Cholesterol absorption inhibitor

## Diseases
Hyperlipidemia
Homozygous familial hypercholesterolemia
Homozygous sitosterolemia

## Targets
NPC1L1

## Pathways of the targets
Fat digestion and absorption (hsa04975)

## Metabolism
Enzyme: UGT1A1, UGT1A3, UGT2B15
Transporter: ABCB1

## Class
Hypolipidemic agent
DG01946  Hypolipidemic agent
Metabolizing enzyme substrate
DG02924  UGT substrate
DG03183  UGT1A1 substrate
DG03184  UGT1A3 substrate
DG03187  UGT2B15 substrate
Transporter substrate
DG01665  ABCB1 substrate

## Classification
Anatomical Therapeutic Chemical (ATC) classification > C CARDIOVASCULAR SYSTEM > C10 LIPID MODIFYING AGENTS > C10A LIPID MODIFYING AGENTS, PLAIN > C10AX Other lipid modifying agents > C10AX09 Ezetimibe
USP drug classification > Cardiovascular Agents > Dyslipidemics, Other > Ezetimibe
Therapeutic category of drugs in Japan > 2  Agents affecting individual organs > 21  Cardiovascular agents > 218  Hyperlipidemia agents > 2189  Others
Drug groups > Hypolipidemic agent > DG01946  Hypolipidemic agent
Drug groups > Metabolizing enzyme substrate > DG02924  UGT substrate > DG03183  UGT1A1 substrate
Drug groups > Metabolizing enzyme substrate > DG02924  UGT substrate > DG03184  UGT1A3 substrate
Drug groups > Metabolizing enzyme substrate > DG02924  UGT substrate > DG03187  UGT2B15 substrate
Drug groups > Transporter substrate > DG01665  ABCB1 substrate
Drug classes > Cardiovascular agent > DG01946  Hypolipidemic agent
Target-based classification of drugs > Transporters > Other transporters > Others > NPC1L1
New drug approvals in the USA [br08319.html] > New molecular entities and new therapeutic biological products
New drug approvals in Japan [br08318.html] > Drugs with new active ingredients
New drug approvals in the USA, Europe and Japan [br08328.html] > Approval dates by FDA, EMA and PMDA
Drug metabolizing enzymes and transporters [br08309.html] > Drug metabolizing enzymes
Drug metabolizing enzymes and transporters [br08309.html] > Drug transporters

## Comment
Intestinal cholesterol absorption inhibitor
Therapeutic category: 2189
ATC code: C10AX09
Product: D01966<JP/US>
Product (mixture): D10257<US> D10385<JP> D11520<JP> D12438<JP>

## Cross-references
CAS: 163222-33-1
PubChem: 7849028
ChEBI: 49040
PDB-CCD: H56[PDBj]
LigandBox: D01966
